CYP4F12, cytochrome P450, family 4, subfamily F, polypeptide 12 (Macaca mulatta)
============================================================

Lipid-related gene in the LIPID MAPS Proteome Database (LMP013988). Gene ID 718379. UniProt F7G1R4.

Alternate names: cytochrome P450 4F12;
Map Location: chromosome:19
Similarity: Belongs to the cytochrome P450 family.
GO function: heme binding (IEA); iron ion binding (IEA); monooxygenase activity (IEA); oxidoreductase activity, acting on paired donors, with incorporation or reduction of molecular oxygen (IEA)
Domains: Cytochrome P450; Cytochrome P450, E-class, group I; Cytochrome P450, conserved site